MNXR165170: reaction in the MetaNetX namespace

Reaction: malonyl-CoA + 3beta,14beta,21-trihydroxy-5beta-pregnane-20-one = CoA + 3beta,14beta-dihydroxy-5beta-pregnane-20-one-21-O-malonylhemiester
Mass and charge balanced.
Compounds:
- malonyl-CoA (MNXM1106093; chebi:57384), C24H33N7O19P3S, charge -5, SMILES CC(C)(COP(=O)([O-])OP(=O)([O-])OC[C@H]1O[C@@H](N2C=NC3=C2N=CN=C3N)[C@H](O)[C@@H]1OP(=O)([O-])[O-])[C@@H](O)C(=O)NCCC(=O)NCCSC(=O)CC(=O)[O-]
- 3beta,14beta,21-trihydroxy-5beta-pregnane-20-one (MNXM819568; chebi:195461), C21H34O4, charge 0, SMILES C[C@]12CC[C@H](O)C[C@H]1CC[C@@H]1[C@@H]2CC[C@]2(C)[C@@H](C(=O)CO)CC[C@]12O
- CoA (MNXM727276; chebi:57287), C21H32N7O16P3S, charge -4, SMILES CC(C)(COP(=O)([O-])OP(=O)([O-])OC[C@H]1O[C@@H](N2C=NC3=C2N=CN=C3N)[C@H](O)[C@@H]1OP(=O)([O-])[O-])[C@@H](O)C(=O)NCCC(=O)NCCS
- 3beta,14beta-dihydroxy-5beta-pregnane-20-one-21-O-malonylhemiester (MNXM819572; metacycM:CPD-22598), C24H35O7, charge -1, SMILES C[C@]12CC[C@H](O)C[C@H]1CC[C@@H]1[C@@H]2CC[C@]2(C)[C@@H](C(=O)COC(=O)CC(=O)[O-])CC[C@]12O
EC numbers: 2.3.1

The same reaction in each source database:
- MetaCyc RXN-20960: malonyl-CoA + 3beta,14beta,21-trihydroxy-5beta-pregnane-20-one => 3beta,14beta-dihydroxy-5beta-pregnane-20-one-21-O-malonylhemiester + coenzyme A
